Colchicine (cpd04757) in ModelSEED biochemistry

formula C22H25NO6, charge 0, mass 399.0; SMILES COc1cc2c(c(OC)c1OC)-c1ccc(OC)c(=O)cc1[C@@H](NC(C)=O)CC2; InChIKey IAKHMKGGTNLKSZ-INIZCTEOSA-N

Synonyms: (S)-colchicin; (S)-colchicina; (S)-colchicine; colchicin; colchicina; colsaloid; condylon; spindle poison

KEGG C07592; MetaCyc CPD-9785

Formed in:
- Deacetylcolchicine => Colchicine (rxn12099)
- Acetyl-CoA + Deacetylcolchicine <=> CoA + H+ + Colchicine (rxn25453)